MNXR202319: reaction in the MetaNetX namespace

Reaction: 10,11-epoxy-12-hydroxy-(14Z)-eicosenoate = 12-hydroperoxy-(10E,14Z)-eicosadienoate
Mass and charge balanced.

The same reaction in each source database:
- Rhea 75663: 12-hydroperoxy-(10E,14Z)-eicosadienoate = 10,11-epoxy-12-hydroxy-(14Z)-eicosenoate
